Reaction: NADPH + MICAL-MO <-> Enzyme-NADPH complex (SABIO-RK)

Homo sapiens: F-actin monooxygenase (EC 1.14.13.225), MICAL1 (Q8TDZ2). Source: Kinetic and spectroscopic characterization of the putative monooxygenase domain of human MICAL-1 (PMID 21864500).
  - MICAL-MO + NADPH => Enzyme-NADPH complex; cofactor FAD